EPC2 (enhancer of polycomb homolog 2 (Drosophila))
Signalling relations curated in SPIKE. Organism: Homo sapiens.

- Interacts with: VPS72 (Y2H) [PMID 17145710]; MRGBP (Y2H) [PMID 17145710]; ACTL6A (Y2H) [PMID 17145710]; RUVBL2 (Y2H) [PMID 17145710]